N-(2-chloro-4-pyridyl)-N'-phenylurea
Homo sapiens, Comparative Toxicogenomics Database, MeSH C116093

Effects on cell and tissue processes:
- N-(2-chloro-4-pyridyl)-N'-phenylurea results in increased cellular response to DNA damage stimulus, in Hep G2 Cells (PMID 19591892)
